Methadyl Acetate Action Pathway (SMP0000678, PW000655)

Organism: Homo sapiens
Category: Drug Action

Description:
Methadyl Acetate (also known as Acetylmethadol) is a synthetic opioid analgesic that can bind to mu-type opioid receptor to activate associated G-protein in the sensory neurons of central nervous system (CNS), which will reduce the level of intracellular cAMP by inhibiting adenylate cyclase. The binding of methadyl acetate will eventually lead to reduced pain because of decreased nerve conduction and release of neurotransmitter. Therefore, methadyl acetate can reduce nerve conduction and decrease neurotransmitter release; so that perception of pain signals can be blocked.

Proteins:
Sodium/potassium-transporting ATPase subunit alpha-3 (ATP1A3, P13637); Alpha-1A adrenergic receptor (ADRA1A, P35348); Glutamate [NMDA] receptor subunit 3A (GRIN3A, Q8TCU5); Sodium channel subunit beta-1 (SCN1B, Q07699); ATPase, (Na+)/K+ transporting, beta 4 polypeptide (B7ZKV8); Beta-endorphin (POMC, P01203); Sodium channel protein type 10 subunit alpha (SCN10A, Q9Y5Y9); Sodium/potassium-transporting ATPase subunit gamma (FXYD2, P54710); Sodium/potassium-transporting ATPase subunit beta-3 (ATP1B3, P54709); Sodium-dependent noradrenaline transporter (SLC6A2, P23975); Neuroendocrine convertase 2 (PCSK2, P16519); Neuronal acetylcholine receptor subunit alpha-4 (CHRNA4, P43681); Pro-opiomelanocortin (POMC, P01189); D(1A) dopamine receptor (DRD1, P21728); Neuronal acetylcholine receptor subunit beta-2 (CHRNB2, P17787); Sodium-dependent serotonin transporter (SLC6A4, P31645); Sodium/potassium-transporting ATPase subunit beta-1 (ATP1B1, P05026); Sodium/potassium-transporting ATPase subunit beta-2 (ATP1B2, P14415); Sodium/potassium-transporting ATPase subunit alpha-4 (ATP1A4, Q13733); Sodium/potassium-transporting ATPase subunit alpha-1 (ATP1A1, P05023); Voltage-dependent calcium channel subunit alpha-2/delta-2 (CACNA2D2, Q9NY47); Sodium-dependent dopamine transporter (SLC6A3, Q01959); Voltage-dependent P/Q-type calcium channel subunit alpha-1A (CACNA1A, O00555); Mu-type opioid receptor (OPRM1, P35372); Glutamate [NMDA] receptor subunit zeta-1 (GRIN1, Q05586); 5-hydroxytryptamine receptor 1A (HTR1A, P08908); Voltage-dependent L-type calcium channel subunit beta-1 (CACNB1, Q02641); Kv channel-interacting protein 2 (KCNIP2, Q9NS61); Glutamate [NMDA] receptor subunit epsilon-1 (GRIN2A, Q12879); Potassium voltage-gated channel subfamily D member 2 (KCND2, Q9NZV8); Sodium/potassium-transporting ATPase subunit alpha-2 (ATP1A2, P50993)

Metabolites:
Adenosine diphosphate; Adenosine triphosphate; Calcium; Dopamine; Methadyl Acetate; Norepinephrine; Phosphate; Potassium; Serotonin; Sodium; Water

Steps:
1. Transport: Potassium [Cytoplasm] => Potassium [Extracellular Space]; transporter: Nicotinic Acetylcholine Receptor (CHRNB2, CHRNA4), Voltage Gated Potassium Channel (KCND2, KCNIP2)
2. Transport: Sodium [Extracellular Space] => Sodium [Cytoplasm]; transporter: Sodium channel (SCN10A, SCN1B), Nicotinic Acetylcholine Receptor (CHRNB2, CHRNA4)
3. Transport: Calcium [Extracellular Space] => Calcium [Cytoplasm]; transporter: L type Calcium channel (CACNA2D2, CACNB1, CACNA1A), Nicotinic Acetylcholine Receptor (CHRNB2, CHRNA4), Glutamate receptor ionotropic (GRIN3A, GRIN2A, GRIN1)
4. Transport: Norepinephrine => Norepinephrine [Extracellular Space]
5. Transport: Sodium [Extracellular Space] + Norepinephrine [Extracellular Space] => Norepinephrine + Sodium; transporter: Sodium-dependent noradrenaline transporter (SLC6A2)
6. Transport: Serotonin => Serotonin [Extracellular Space]
7. Transport: Sodium [Extracellular Space] + Serotonin [Extracellular Space] => Serotonin + Sodium; transporter: Sodium-dependent serotonin transporter (SLC6A4)
8. Transport: Sodium [Extracellular Space] + Dopamine [Extracellular Space] => Dopamine + Sodium; transporter: Sodium-dependent dopamine transporter (SLC6A3)
9. Transport: Dopamine => Dopamine [Extracellular Space]
10. Adenosine triphosphate [Neuron, Cytoplasm] + Water [Neuron, Cytoplasm] + 3 Sodium [Neuron, Cytoplasm] + 2 Potassium [Neuron, Extracellular Space] => Adenosine diphosphate [Neuron, Cytoplasm] + Phosphate [Neuron, Cytoplasm] + 3 Sodium [Neuron, Extracellular Space] + 2 Potassium [Neuron, Cytoplasm]; enzyme: Sodium/potassium ATPase (ATP1A3, ATP1A2, FXYD2, ATP1B3, ATP1A4, ATP1B2, ATP1B1, ATP1A1) in Cell Membrane; EC 3.6.3.9
11. Pro-opiomelanocortin (POMC) => Beta-endorphin (POMC); enzyme: Neuroendocrine convertase 2 (PCSK2); EC 3.4.21.94
12. Transport: Beta-endorphin (POMC) => Beta-endorphin (POMC) [Extracellular Space]

Regulation:
Activation (+): Norepinephrine activation of Alpha-1A adrenergic receptor; Alpha-1A adrenergic receptor (ADRA1A) [Cell Membrane]; Norepinephrine [Extracellular Space]
Activation (+): Dopamine activation of dopamine receptor; Dopamine [Extracellular Space]; D(1A) dopamine receptor (DRD1) [Cell Membrane]
Activation (+): Beta-Endorphin activation of Mu-Type Receptor; Beta-endorphin (POMC) [Extracellular Space]; Mu-type opioid receptor (OPRM1) [Cell Membrane]
Activation (+): Serotonin activate of 5-hydroxytryptamine receptor 1A; 5-hydroxytryptamine receptor 1A (HTR1A) [Cell Membrane]; Serotonin [Extracellular Space]
Activation (+): Methadyl Acetate; Methadyl Acetate activation of Mu-type opioid receptor; Mu-type opioid receptor (OPRM1)

Linked pathways:
Methadyl Acetate activation of Mu-type opioid receptor; Beta-Endorphin activation of Mu-Type Receptor; Serotonin activate of 5-hydroxytryptamine receptor 1A; Norepinephrine activation of Alpha-1A adrenergic receptor; Dopamine activation of dopamine receptor

References:
PMID 2841104, PMID 7905839, PMID 7957926, PMID 7891175, PMID 11176968, PMID 10049321, PMID 8898206, PMID 1385409, PMID 1309651, PMID 7916667, PMID 9880589, PMID 10766861, PMID 10762351, PMID 9839820, PMID 16641997, PMID 21248752, PMID 7851891